Caption: Pathway diagram example. Detail from an example pathway diagram produced by PathwayBooster, showing methionine salvage (a part of cysteine and methionine metabolism). The coloured blocks show an automated model produced by ERGO™ for the thermophilic bacterium G. thermoglucosidasius NCIMB 11955 (red) in comparison to selected reference organisms: G. thermoglucosidasius C56-YS93 (brown), G. kaustophilus (yellow), G.thermodenitrificans (green), B. subtilis (blue) and E. coli (purple).
Paper: PathwayBooster: a tool to support the curation of metabolic pathways. Rodrigo Liberal, et al. BMC Bioinformatics. 2015;16(1):86. PMC4367891, F1
Pathway figure: Pathway diagram example
